Target: GlyT2
Class: transporter
Family: Glycine transporter subfamily
Genes: human SLC6A5; mouse Slc6a5; rat Slc6a5

Ligands:
- ALX 1393 (inhibitor, inhibition, selective; pIC50 7.0; human; PMID 23962079)
- ALX 1405 (inhibitor, inhibition, selective; human)
- GT-0198 (inhibitor, inhibition; pIC50 8.8; human; PMID 25837937)
- Org 25543 (inhibitor, inhibition, selective; pIC50 7.8; human; PMID 11495577)
- RPI-GLYT2-82 (inhibitor, inhibition, selective; pIC50 6.3; human; PMID 41986873)
- bitopertin (inhibitor, inhibition, non-selective; pEC50 4.5; human; PMID 20491477)
- opiranserin (inhibitor, inhibition; pIC50 6.1; human; PMID 28815639)